2-(2-cresyl)-4H-1-3-2-benzodioxaphosphorin-2-oxide
Rattus norvegicus, Comparative Toxicogenomics Database, MeSH C000516

2-(2-cresyl)-4H-1-3-2-benzodioxaphosphorin-2-oxide results in increased expression of protein:
- Atg5, Becn1 (PMID 26815770)

2-(2-cresyl)-4H-1-3-2-benzodioxaphosphorin-2-oxide results in decreased activity of protein:
- Ache (PMID 1609424)

Effects on cell and tissue processes:
- 2-(2-cresyl)-4H-1-3-2-benzodioxaphosphorin-2-oxide results in increased positive regulation of autophagy, in Spermatogonia, Stem Cells (PMID 26815770)
- 2-(2-cresyl)-4H-1-3-2-benzodioxaphosphorin-2-oxide results in increased positive regulation of cell death, in Spermatogonia, Stem Cells (PMID 26815770)
